Ortholog: ent-8alpha-hydroxylabd-13-en-15-yl diphosphate synthase
KEGG ortholog K22946
Symbol: CPS4
EC: 4.2.1.173

Reactions catalysed:
  ent-8alpha-Hydroxylabd-13-en-15-yl diphosphate <=> Geranylgeranyl diphosphate + H2O (R11820)

Pathways:
  Diterpenoid biosynthesis (map00904)
  Biosynthesis of secondary metabolites (map01110)

Functional classification:
  Enzymes > 4. Lyases > 4.2  Carbon-oxygen lyases > 4.2.1  Hydro-lyases > 4.2.1.173  ent-8alpha-hydroxylabd-13-en-15-yl diphosphate synthase

References:
  Cui G et al. Functional Divergence of Diterpene Syntheses in the Medicinal Plant Salvia miltiorrhiza. Plant Physiol 169:1607-18 (2015) PMID:26077765
